Organism: Arabidopsis thaliana
Source: AraCyc PMN 17

Reactions in order:
1. a triacyl-sn-glycerol + H2O => a 1,2-diacyl-sn-glycerol + a fatty acid + H+ (EC 3.1.1.34, 3.1.1.3)
   enzyme: lipoprotein lipase, encoded by AT5G42930, AT3G14075, AT1G30370, AT5G67050
   enzyme: triacylglycerol lipase, encoded by AT4G16820, AT1G06800, AT2G30550; located in chloroplast; evidence: PMID 19682287. Note: Purified recombinant protein was assayed for acylhydrolase activities. The enzyme hydrolyzed phosphatidylcholine, glycolipids (MGDG and DGDG) as well as triacylglycerol.
   enzyme: triacylglycerol lipase, encoded by AT2G31690; located in chloroplast; evidence: PMID 17259290. Note: The cDNA encoding triacylglycerol lipase has been identified and characterized in Arabidopsis thaliana. The molecular function of hydrolyzing long chain triacylglyceride has been demonstrated by recombinant expression and characterization of the protein in E. coli. The triacylglycerol lipase is localized in plastoglobuli within the chloroplast stroma. It has been shown that transgenic Arabidopsis plants expressing a antisense construct of the gene are stunted and have severely disorganized thylakoids. It has been concluded that At2g31690 encodes for a triacylglycerol lipase that is involved in both leaf senescence and maintaining the structural integrity of the chloroplast [PMID 17259290].
   enzyme: triacylglycerol lipase, encoded by AT1G51440; evidence: PMID 19682287. Note: Purified recombinant protein was assayed for acylhydrolase activities. The enzyme hydrolyzed phosphatidylcholine, glycolipids (MGDG and DGDG) as well as triacylglycerol.
   enzyme: triacylglycerol lipase, encoded by AT1G05800; located in chloroplast; evidence: PMID 18267087. Note: DGL (AT1G05800) is a DAD1 (AT2G44810) homolog. Its phospholipase A1 activity was demonstrated in vitro. In the in vitro assay, DGL was also shown had galactolipase activities towards DGDG and MGDG. The activities with DGDG and MGDG were 3 fold higher and 20% lower, respectively, when compared with the substrate phosphatidylcholine. DGL and DAD1 are the only two phospholipase A1 enzymes involved in jasmonic acid biosynthesis.
   enzyme: Phospholipase A I, encoded by AT1G61850; evidence: PMID 17475618. Note: The At1G61850 encoded acyl hydrolase accepts a broad range of substrates. Among all, oxylipin-containing glycolipids MGDG and DGDG are the best substrates, followed by non-oxylipin MGDG and DGDG, and to a less extend PG. Among the phospholipids, PG is by far the best substrate, followed by PI, PC, and PE with a sn-1 hydrolysis preference. Also accepts PA and PS but with a sn-2 hydrolysis preference.
   enzyme: triacylglycerol lipase, encoded by AT2G15230
   enzyme: triacylglycerol lipase, encoded by AT5G04040; evidence: PMID 16473965. Note: The Arabidopsis triacylglycerol lipase encoded by SDP1 is located in the oil body membrane. It hydrolyzes triacylglycerol, and to a much less extent, diacylglycerol. The enzyme is inactive towards monoacylglycerol. SDP1 hydrolysis triacylglycerols containing medium- and long-chain saturated fatty acids and long-chain polyunsaturated fatty acids. The SDP1 mutant plant exhibits a much slower rate of postgerminative growth than the wild type. Whilst in the wild type plant seedlings, the TAG content declines 98% over the first 5 days period of postgermination, the mutant plant only have 20% TAG converted due to the impaired activity of this triacylglycerol lipase. The SDP1 gene is highly expressed during seed maturation and imbibition.
2. a 1,2-diacyl-sn-glycerol + H2O => a 2-acylglycerol + a fatty acid + H+ (EC 3.1.1.116, 3.1.1.79, 3.1.1.34)
   enzyme: sn-1-specific diacylglycerol lipase, encoded by AT5G37710, AT4G10030, AT4G00500, AT3G14075, AT1G05790, AT3G49050, AT1G74300, AT3G52570, AT4G16070, AT2G42450
3. a 2-acylglycerol + H2O => glycerol + a fatty acid + H+ (EC 3.1.1.23, 3.1.1.79)
   enzyme: acylglycerol lipase, encoded by AT4G29800, AT1G06250, AT4G18550, AT1G33990, AT2G39410, AT1G76980, AT4G37060, AT3G54950, AT5G43590, AT5G38360, AT1G21390, AT1G73480, AT2G18360, AT2G31100, AT4G36610, AT4G09900, AT1G08310, AT4G37050, AT3G63200, AT1G18360, AT2G39220, AT1G78210, AT2G26560, AT4G19420, AT3G44510, AT5G11650

Genes (130): AT5G42930, PLA-I{beta]2, PLA-I{gamma}1, AT3G14075, DLAH, AT2G31690, AT2G30550, AT5G67050, AT1G51440, DGL, AT1G61850, LIP1, SDP1, AT5G37710, AT4G10030, AT4G00500, AT1G05790, AT3G49050, AT1G74300, AT3G52570, AT4G16070, AT2G42450, PLP8, AT1G06250, DSEL, MES14, AT2G39410, AT1G76980, PLP5, pPLAIIIbeta, AT5G43590, AT5G38360, emb2170, AT1G73480, AT2G18360, AT2G31100, AT4G36610, MES12, AT1G08310, PLP4, PLP9, AT1G18360, PLP6, AT1G78210, PLA2A, AT4G19420, AT3G44510, AT5G11650, AT2G44970, AT4G39955, AT5G09430, AT3G07400, AT1G73920, AT1G33270, AT4G33180, AT5G17720, AT5G42170, AT1G58725, AT5G55050, RXF26, AT3G16370, AT3G43570, AT1G23500, AT2G30220, AT1G71250, AT2G31540, AT1G75900, EXL4, AT3G14360, AT3G14820, AT4G16230, AT1G20120, AT2G23540, AT3G50400, AT4G18970, AT5G22810, LTL1, AT2G42990, SDP1-LIKE, AT1G20135, AT2G40250, AT4G26790, AT5G33370, AT5G03810, AT1G06990, MPL1, AT4G28780, AT1G18460, EXL6, GLIP7, AT1G59030, AT5G45960, AT3G53100, AT2G30310, AT5G45670, AT5G18630, AT1G74460, AT1G75880, AT1G29660, AT2G03980, AT1G73610, AT1G71691, AT1G56630, AT5G41890, AT1G59406, AT1G20130, AT2G04570, AT3G43550, AT1G75920, AT5G37690, AT5G18430, AT2G24560, AT5G08460, AT1G33811, AT1G20132, AT2G31550, AT5G63170, AT1G23330, AT1G10740, AT4G16233, AT1G75890, TLL1, AT5G18640, AT4G10950, AT1G29670, AT5G03820, AT1G58525, AT2G04020, AT4G17150, AT1G72620

Pathway name: triacylglycerol degradation

Identifier: LIPAS-PWY
Pathway class: Fatty Acid and Lipid Degradation
Linked pathways: glycerol -> glycerol degradation I
References: PMID 16473965, 16267052, 20332534, 20016004, 20554061

Summary:
Supporting evidence for this pathway in Arabidopsis thaliana col: This pathway is on the list of Common Viridiplantae Pathways (CVP) generated for the COMET project, which includes pathways that are thought to be present in all or most Viridiplantae species including algae. All UPP pathways are automatically imported into databases regardless of Pathologic predictions. Summary from MetaCyc: Triacylglycerol (TAG) degradation is critical to many plants for which lipids rather than carbohydrates are the major seed storage reserves. The breakdown of the seed storage lipid provides carbon skeletons and energy that can drive postgerminative plant growth before the plant root system and photosynthetic capacity are fully established. TAG degradation occurs in the seed oil body where TAG is deposited and stored. The liberated free fatty acids are transported to glyoxysomes where they are converted to acetyl-CoAs via the beta oxidation pathway (fatty acid β-oxidation II (plant peroxisome)). The acetyl-CoAs are eventually converted to carbohydrates via glyoxylate cycle (superpathway of glyoxylate cycle and fatty acid degradation). It is generally thought that the hydrolytic attack of TAG primarily occurs at the sn-1 or sn-3 positions but not the sn-2 position. Sn-2 monoacylglycerols are naturally racemized to sn-1 monoacylglycerols to be completely hydrolyzed by monoacylglycerol lipases (pg255 in ). Despite the importance of the pathway for plants, there is still not much known about the plant enzymes and genes of the pathway, especially di- and mono-acylglycerol lipases. To date, only an Arabidopsis triacylglycerol lipase has been biochemically and genetically proven to play a role in the breakdown of seed storage TAG during seed germination. In Saccharomyces cerevisiae the degradation of TAG and phospholipids is taking place in the lipid droplets [PMID 16916618, 22345606] where all the tri- to monoacylglycerol lipases of yeast have been shown to be located and enzymatically active [PMID 10515935, 16135509]. The major TAG lipase TGL3p also exhibited DAG lipase activity in vitro [PMID 16267052]. The other TAG lipase of importance in yeast, i.e. TGL4 has even been demonstrated to represent a multi-functional enzyme which also acts as steryl ester hydrolase, sn-1 and sn-2 phospholipase A2 and acyl-CoA dependent lysophospholipid acyltransferase [PMID 20332534]. In addition, the TAG lipase TGL5 has been found to be bifunctional and furthermore catalyzes the acylation of lysophosphilipids [PMID 20016004] indicating that TAG lipase enzymes of yeast are likewise involved in catabolic and anabolic pathways of fatty acid metabolism. The in vivo and in vitro activity of the only monoacylglycerol lipase (MGL) in yeast encoded by YJU3 has been demonstrated in Δyju3 mutants which showed no MGL activity but could be rescued by murine monoacylglycerol lipase (mMGL). Moreover, heterologous expressed and purified YJU3 enzyme efficiently hydrolyzed both 1-oleoyl-sn-glycerol and 2-oleoylglycerol to yield glycerol and oleate [PMID 20554061].
